MNXR101046: Leukotriene C4 transport via bicarbonate countertransport

Reaction: hydrogencarbonate [side 1] + leukotriene C4 [side 2] = hydrogencarbonate [side 2] + leukotriene C4 [side 1]
Mass and charge balanced. Transport between compartments.
Compounds:
- hydrogencarbonate (MNXM1094693; chebi:17544), CHO3, charge -1, SMILES [H]OC(=O)[O-]
- leukotriene C4 (MNXM1371560; chebi:57973), C30H45N3O9S, charge -2, SMILES CCCCC/C=C\C/C=C\C=C\C=C\[C@@H](SC[C@H](NC(=O)CC[C@H]([NH3+])C(=O)[O-])C(=O)NCC(=O)[O-])[C@@H](O)CCCC(=O)[O-]

The same reaction in each source database:
- BiGG LEUKTRC4t (Leukotriene C4 transport via bicarbonate countertransport): Bicarbonate [extracellular] + Leukotriene C4 ER [cytosol] = Bicarbonate [cytosol] + Leukotriene C4 ER [extracellular]
- VMH LEUKTRC4t: Bicarbonate [cytosol] + leukotriene C4(2-) [extracellular] => Bicarbonate [extracellular] + leukotriene C4(2-) [cytosol]
